MNXR106292: Mitochondrial Carrier (MC)

Reaction: 2-oxoglutarate (MNXM1368744) [side 1] + phosphate (MNXM9) [side 2] = 2-oxoglutarate (MNXM1368744) [side 2] + phosphate (MNXM9) [side 1]
Mass and charge balanced. Transport between compartments.
Compounds:
- 2-oxoglutarate (MNXM1368744; chebi:16810), C5H4O5, charge -2, SMILES O=C([O-])CCC(=O)C(=O)[O-]
- phosphate (MNXM9; chebi:43474), HO4P, charge -2, SMILES [H]OP(=O)([O-])[O-]
EC numbers: 2.A.29.2.7

The same reaction in each source database:
- BiGG r2419 (Mitochondrial Carrier (MC)): Phosphate [cytosol] + 2-Oxoglutarate [mitochondrion] = 2-Oxoglutarate [cytosol] + Phosphate [mitochondrion]
- VMH r2419: 2-Oxoglutarate [cytosol] + hydrogenphosphate [mitochondrion] => hydrogenphosphate [cytosol] + 2-Oxoglutarate [mitochondrion]
